Pathway figure: A schematic representation of the structures of gangliosides GT1b, GM1 and GD1b
Paper: Fragment C of Tetanus Toxin: New Insights into Its Neuronal Signaling Pathway. Ana C. Calvo, et al. Int J Mol Sci. 2012;13(6):6883-6901. PMC3397502, F3

Caption: A schematic representation of the structures of gangliosides GT1b, GM1 and GD1b. The strongest and most specific ganglioside association with fragment C of tetanus toxin is with GT1b, since the targeting domain of the toxin contains two binding sites that can accommodate NeuAc residues.
